Subunit: CORT
Organism: Homo sapiens

Complexes listed under this subunit:
CORT, MRGPRX2 [PDB; PDB:7vv4]